lipid-dependent phytate biosynthesis I (via Ins(1,4,5)P₃)

Organism: Arabidopsis thaliana
Source: AraCyc PMN 17

Reaction steps:
1. D-myo-inositol (1,4,5)-trisphosphate + ATP => H+ + D-myo-inositol (1,4,5,6)-tetrakisphosphate + ADP (EC 2.7.1.151; 2.7.1.151-RXN)
   enzyme: polyphosphate 6-kinase, encoded by IPK2β (AT5G61760); evidence: PMID 16107538, 12226109. Note: The Arabidopsis thaliana gene IPK2β encodes a protein with inositol polyphosphate 6-/3-/5-kinase activity. AtIpk2β's 6-/3-kinase activity is predominant, and this enzyme was shown to convert Ins(1,4,5)P3 to Ins(1,3,4,5,6)P5, predominantly via an Ins(1,4,5,6)P4 intermediate. This enzyme was also shown to display a novel 5-kinase activity towards Ins(1,3,4,6)P4 and Ins(1,2,3,4,6)P5 [PMID 12226109]. The protein was recombinantly expressed in E.coli and purified to test its substrate specificity. The enzyme was also shown to restore inositol polyphosphate production and the temperature-sensitive growth of ipk2Δ yeast mutant lacking but not that of yeast mutants ipk1Δ or kcs1Δ [PMID 12226109].
   enzyme: polyphosphate 6-kinase, encoded by IPK2α (AT5G07370); evidence: PMID 16107538, 12226109. Note: The Arabidopsis thaliana gene IPK2α encodes a protein with inositol polyphosphate 6-/3-/5-kinase activity. AtIpk2α 6-/3-kinase activity is predominant, and this enzyme was shown to convert Ins(1,4,5)P3 to Ins(1,3,4,5,6)P5, predominantly via an Ins(1,4,5,6)P4 intermediate. This enzyme was also shown to display a novel 5-kinase activity towards Ins(1,3,4,6)P4 and Ins(1,2,3,4,6)P5 [PMID 12226109]. The protein was recombinantly expressed in E.coli and purified to test its substrate specificity. The enzyme was also shown to restore inositol polyphosphate production and the temperature-sensitive growth of ipk2Δ yeast mutant lacking but not that of yeast mutants ipk1Δ or kcs1Δ [PMID 12226109].
2. D-myo-inositol (1,4,5,6)-tetrakisphosphate + ATP => H+ + D-myo-inositol 1,3,4,5,6-pentakisphosphate + ADP (EC 2.7.1.151; RXN-7162)
   enzyme: polyphosphate 3-kinase, encoded by IPK2β (AT5G61760); evidence: PMID 16107538, 12226109. Note: The Arabidopsis thaliana gene IPK2β encodes a protein with inositol polyphosphate 6-/3-/5-kinase activity. AtIpk2β's 6-/3-kinase activity is predominant, and this enzyme was shown to convert Ins(1,4,5)P3 to Ins(1,3,4,5,6)P5, predominantly via an Ins(1,4,5,6)P4 intermediate. This enzyme was also shown to display a novel 5-kinase activity towards Ins(1,3,4,6)P4 and Ins(1,2,3,4,6)P5 [PMID 12226109]. The protein was recombinantly expressed in E.coli and purified to test its substrate specificity. The enzyme was also shown to restore inositol polyphosphate production and the temperature-sensitive growth of ipk2Δ yeast mutant lacking but not that of yeast mutants ipk1Δ or kcs1Δ [PMID 12226109].
   enzyme: polyphosphate 3-kinase, encoded by IPK2α (AT5G07370); evidence: PMID 16107538, 12226109. Note: The Arabidopsis thaliana gene IPK2α encodes a protein with inositol polyphosphate 6-/3-/5-kinase activity. AtIpk2α 6-/3-kinase activity is predominant, and this enzyme was shown to convert Ins(1,4,5)P3 to Ins(1,3,4,5,6)P5, predominantly via an Ins(1,4,5,6)P4 intermediate. This enzyme was also shown to display a novel 5-kinase activity towards Ins(1,3,4,6)P4 and Ins(1,2,3,4,6)P5 [PMID 12226109]. The protein was recombinantly expressed in E.coli and purified to test its substrate specificity. The enzyme was also shown to restore inositol polyphosphate production and the temperature-sensitive growth of ipk2Δ yeast mutant lacking but not that of yeast mutants ipk1Δ or kcs1Δ [PMID 12226109].
3. ATP + D-myo-inositol 1,3,4,5,6-pentakisphosphate => ADP + phytate + H+ (EC 2.7.1.158; RXN-7163)
   enzyme: inositol-pentakisphosphate 2-kinase, encoded by AT1G58643, AT1G22100, AT1G59312, AT1G58936, AT1G59171
   enzyme: polyphosphate 2-kinase, encoded by IPK1 (AT5G42810); evidence: PMID 16107538. Note: The Arabidopsis thaliana gene IPK1 encodes a protein with inositol polyphosphate 2-kinase activity. AtIpk1 was recombinantly expressed in E.coli and purified to test its substrate specificity. In the Arabidopsis thaliana atipk1-1 mutants containing a T-DNA insertion in the IPK1 gene, seed phytate (InsP6) levels are reduced by 83% of that of wild-type Arabidopsis plants [PMID 16107538]. Interestingly, the levels of InsP6 precursors (InsP4 and InsP5) increased significantly leading to the production of a total amount of IPs similar to that of wild-type.
4. D-myo-inositol (1,4,5,6)-tetrakisphosphate + ATP => H+ + D-myo-inositol (1,2,4,5,6)-pentakisphosphate + ADP (EC 2.7.1; RXN-7182)
   enzyme: polyphosphate 2-kinase, encoded by IPK1 (AT5G42810); evidence: PMID 16107538. Note: The Arabidopsis thaliana gene IPK1 encodes a protein with inositol polyphosphate 2-kinase activity. AtIpk1 was recombinantly expressed in E.coli and purified to test its substrate specificity. In the Arabidopsis thaliana atipk1-1 mutants containing a T-DNA insertion in the IPK1 gene, seed phytate (InsP6) levels are reduced by 83% of that of wild-type Arabidopsis plants [PMID 16107538]. Interestingly, the levels of InsP6 precursors (InsP4 and InsP5) increased significantly leading to the production of a total amount of IPs similar to that of wild-type.
   follows step 1

Genes (8): IPK2BETA, IPK2a, AT1G58643, AT1G22100, AT1G59312, AT1G58936, IPK1, AT1G59171

Identifier: PWY-4541
Pathway class: Cyclitols Biosynthesis; Cyclitol Degradation
Part of: superpathway of lipid-dependent phytate biosynthesis
Linked pathways: D-myo-inositol 1,3,4,5,6-pentakisphosphate -> lipid-dependent phytate biosynthesis II (via Ins(1,3,4)P₃); D-myo-inositol (1,4,5)-trisphosphate -> phospholipases
References: PMID 16107538, 15700415, 14568069

Summary:
General Information: Phytate (phytic acid) is the most abundant myo-inositol phosphate (hexakisphosphate) in plant cells. Phytate serves as a storage form of myo-inositol, phosphate and mineral nutrients for utilization during seed germination and seedling growth. It is deposited within single-membrane storage organelles referred to as protein bodies and is usually present as mixed complexes with minerals (K+, Mg2+, Ca2+, Fe2+, Zn2+) known as phytin [PMID 11590064, 8744268]. Up to 80% of the total seed phosphorus is stored in phytin [PMID 15700415]. Although phytate is found in large quantities in seeds, it is also present in other plant tissues and organs such as pollen, roots, tuber and turions (for review see [PMID 14568069]). The potential of phytate to form very stable complexes with mineral and proteins confers upon this molecule its notorious antinutritional properties. Humans and monogastric animals lack the hydrolytic phytases in their digestive tract. Therefore, the high concentrations of phytate in food grains and its ability to chelate mineral cations compromise mineral absorption. Undigested phytate in animal waste also contributes to eutrophication and environmental phosphorus pollution [PMID 11590064, 11906835]. Currently, little is known of the biosynthesis of phytate. There appears to be several routes of synthesis: a lipid-dependent route which uses Ins(1,4,5)P3 produced from phosphatidylinositol 4,5-biphosphate hydrolysis by phospholipase C (see phospholipases), and a lipid-independent route relying on the phosphorylation of myo-inositol or Ins(3)P. This Pathway in Plants: In this pathway, phytate is obtained from the successive phosphorylation of Ins(1,4,5)P3. This latter compound is released from PtdIns(4,5)P2 (phosphatidylinositol 4,5-biphosphate) by the action of a specific phospholipase C. The following phosphorylation steps are catalyzed by two enzymes: an Ins(1,4,5)P3 3-/5-/6-kinase, which in Arabidopsis thaliana is encoded by two genes, AtIPK2α andAtIPK2β; and an inositol polyphosphate 2-kinase, encoded by the Arabidopsis AtIPK1 gene. All of these proteins can catalyze the conversion of several inositol phosphates.
